# Sdk1
Organism: Mus musculus
Protein name: Protein sidekick-1

Ligands in cell-cell communication lists:
Lgals3 (Galectin-3): listed by NicheNet v1; predicted